Organism: Homo sapiens
Source: UniProt keyword, keyword

Members (34):
ABCA7, ADAM10, APOA1, APOA4, APOE, APP, B2M, CST3, DBN1, FGA, GPNMB, GSN, IL31RA, ITM2B, LYZ, MEFV, MT-ND1, MT-ND2, NLRP3, OSMR, PPP5C, PRNP, PSEN1, PSEN2, SAA1, SAA2, SORL1, TACSTD2, TGFBI, TM2D3, TNFRSF1A, TREM2, TTR, UNC5C

Category: Amyloidosis